Automatic matches of the figure's words to Homo sapiens gene names (unchecked): PART1, BRCA1, PALB2, BRCA2, BARD1, COIL, ATM, RAD51, ATR, BRIP1, CDK2, RAD51B, RAD51D, XRCC3, RAD51C, XRCC2

Caption: DNA double-strand breaks (DSBs) repair by homologous recombination (HR) and key molecules (MRN complex, ATM, CHK2, BRCA1, PALB2, BARD1, BRIP1, BRCA2, RAD51, RAD51C, and RAD51D). Part 1 (overall HR pathway against DSBs). In response to DSBs or stalled replication fork (not shown), the initial step for HR is the sensing of damaged sites by the MRN complex, which is comprised of MRE11, RAD50, and Nijmegen breakage syndrome protein 1 (NBS1 or, alternatively, NBN), followed by the resection procedure. Either side of DNA is lysed from 5′ to 3′ by MRE11 (shown like “PAC-MAN” in this figure) with its exonuclease and endonuclease activities and BRCA1 enzymatic activities, forming an overhanging 3′ single-stranded DNA (ssDNA) end which can invade homologous template. RAD51 is recruited by the BRCA1–PALB2–BRCA2 effector complex and is loaded on ssDNA to form RAD51–ssDNA nucleofilament. Recombinase RAD51 synthesizes DNA using sister chromatids as a template, extending to the second DNA end, which is terminated by D-loop capture (not shown), and forms a double Holliday junction (not shown), resulting in non-crossover or crossover outcomes via resolution. Parts 2–4 (magnified view of BRCA1–PALB2–BRCA2 complex and molecular associates). In response to DSBs, a serine/threonine kinase ATM, another sensor molecule of DSBs, is recruited with checkpoint activation and phosphorylation of checkpoint kinase 2 (CHK2) to recruit the BRCA complex (Part 2). BRCA1 (1863 amino acids (a.a.)) is phosphorylated by ATM or ATR (ATR works when stalled replication fork occurs) at several motifs containing serine residues. Another serine residue (S988), located in the center of BRCA1, is phosphorylated by CHK2. Phosphorylated BRCA1 is recruited and accumulated at the damaged sites. BRCA1 functions as an adaptor for BRCA2 recruitment through the linking mediator of PALB2. BRCA1 functions by forming a heterodimeric complex with BARD1 via the RING finger domain at the N-terminus of BRCA1 and with BRIP1 through two BRCT domains at the carboxyl-terminus of BRCA1. PALB2 binds to BRCA1 at the coiled-coil domain via the N-terminal residue of PALB2 (Part 3). The N-terminus of BRCA2 interacts with PALB2 through its carboxyl terminus. BRCA2 (3418 amino acids (a.a.)) contains eight conserved motifs called BRC repeats in the middle part encoded by exon 11 to which RAD51s are bound. The carboxyl-terminus of BRCA2 contains a TR2 domain, another binding site for RAD51. BRCA2 serine 3291 (S3,291) phosphorylation, which is required for binding of RAD51 to BRCA2, is regulated by cyclin-dependent kinase 2 (CDK2). RAD51 paralog complexes (RAD51B–RAD51C–RAD51D-XRCC2 (BCDX2) and RAD51C–XRCC3 (CX3)) interact with RAD51 under the regulation of the BRCA1–PALB2–BRCA2 complex and may promote RAD51 nucleofilament formation (Part 4).
Paper: Homologous Recombination Deficiencies and Hereditary Tumors. Hideki Yamamoto, et al. Int J Mol Sci. 2022 Jan;23(1):348. PMC8745585, F1
Pathway figure: Homologous Recombination Deficiencies and Hereditary Tumors
